A compound

[Properties]
Formula: C30H48O3
Exact mass: 456.3603
Mol weight: 456.70

[Classification]
Phytochemical compounds > Terpenoids > Triterpenoids (C30) > Dammarenes

The compound described above: alpha-Elemolic acid
KEGG compound C08623

[Cross-references]
CAS: 28282-27-1
PubChem: 10816
ChEBI: 10274
KNApSAcK: C00003744
J-GLOBAL: J126.615B
